Outline of the chaperone response in protein folding
The Hsp70/Hsp90 Chaperone Machinery in Neurodegenerative Diseases. Rachel E. Lackie, et al. Front Neurosci. 2017;11:254. PMC5433227, F2

Outline of the chaperone response in protein folding. Chaperones facilitate proper folding of a diverse array of client proteins and prevent oligomer and aggregate formation. If folding is not possible, misfolded proteins are targeted for protein degradation to maintain proper protein homeostasis. Degradation is achieved through the ubiquitin-proteasome system (UPS) or the autophagy-lysosome pathway. A list of diseases and the associated aggregate discussed in this review are outlined.

Automatic matches of the figure's words to Homo sapiens gene names (unchecked): SOD1, TARDBP, MAPT
